TUBB7P (tubulin, beta polypeptide 4, member Q)
Signalling relations curated in SPIKE. Organism: Homo sapiens.

- Member of: Tubulin beta (family); tubulin, beta (family)